4-Nitrotoluene (cpd10093) in ModelSEED biochemistry

formula C7H7NO2, charge 0, mass 137.0; SMILES Cc1ccc([N+](=O)[O-])cc1; InChIKey ZPTVNYMJQHSSEA-UHFFFAOYSA-N

Synonyms: 1-Methyl-4-nitrobenzene; 1-methyl-4-nitrobenzene; 4-Nitrotoluol; 4-methylnitrobenzene; 4NT; PNT; p-methylnitrobenzene; p-nitrotoluene

KEGG C14394; MetaCyc CPD-701; ChEBI 35227

Consumed in:
- NADH + O2 + H+ + 4-Nitrotoluene => H2O + NAD + 4-nitrobenzyl alcohol (rxn20711, EC 1.14.13.-)
- 4 H+ + 4-Nitrotoluene => H2O + 4-hydroxylaminotoluene (rxn25175)
- 2 NADPH + 2 H+ + 4-Nitrotoluene => H2O + 2 NADP + 4-hydroxylaminotoluene (rxn42048)
- NADH + O2 + H+ + 4-Nitrotoluene => NAD + Nitrite + 4-Methylcatechol (rxn44519)
- O2 + 2 H+ + 4-Nitrotoluene + 2 Reduced-ferredoxins <=> H2O + 4-nitrobenzyl alcohol + 2 Oxidized-ferredoxins (rxn48369)